(R,R)-butane-2,3-diol biosynthesis in Streptococcus thermophilus

Class: Polyol metabolism

Sub-pathway: (R,R)-butane-2,3-diol from pyruvate
Step 2 of 3: Alpha-acetolactate decarboxylase, gene aldC, UniProt Q8L208, EC 4.1.1.5
  (2S)-2-acetolactate + H(+) = (R)-acetoin + CO2 [RHEA:21580] PMID:12753249
  Regulation: The enzyme is active only in the presence of branched-chain amino acids. Valine results in much higher activation than leucine or isoleucine.
  Function: Converts acetolactate into acetoin. Regulates leucine and valine biosynthesis by diverting the flux of alpha-acetolactate towards acetoin when the branched-chain amino acids are present in high concentration.
